Mir700 (MGI:MGI:3629655)
Organism: Mus musculus
Type: Gene Ontology causal activity model

Annotated activities:
- Mir700 acts causally upstream of or within response to bacterium [PMID 24205035]